Regulator: TAF10 (TATA-box binding protein associated factor 10)
Species: Homo sapiens
Database: CollecTRI2
Regulator class: candidate transcription cofactor
Content: signed links from curated resources and from text mining of abstracts (ExTRI2); counts in brackets are statements of an increase or a decrease

Activated targets (1):
- MYC (MYC proto-oncogene, bHLH transcription factor): ExTRI2; PMID 36639831

Targets with no sign in the literature, given a positive sign by the database's default rules (1):
- GATA1 (GATA binding protein 1): ExTRI2; PMID 25870109
